2-methylpyrrolidine
Homo sapiens, Comparative Toxicogenomics Database, MeSH C520125

Interactions in context:
- 2-methylpyrrolidine binds to and results in decreased activity of HRH3 protein (PMID 17169555)
